Relations of Homo sapiens CFAP206 in Comparative Toxicogenomics Database, through Pathway Commons

CFAP206 is affected by 17beta-estradiol [PMID 31614463, 32622090]; aflatoxin B1 [PMID 30157460]; bisphenol A [PMID 31601247]; melphalan [PMID 22363485]; rotenone [PMID 29955902]; valproic acid [PMID 24383497, 28001369].